An enzyme

This enzyme is Transferred to 3.4.25.1.
EC 3.4.99.46
Class: Hydrolases > Acting on peptide bonds (peptidases) > Endopeptidases of unknown catalytic mechanism (sub-subclass is currently empty)

[Comment]
* Transferred entry: multicatalytic endopeptidase complex. Now EC 3.4.25.1, proteasome endopeptidase complex

[History]
* EC 3.4.99.46 created 1992, deleted 2000
